zdhhc15b (ZFIN:ZDB-GENE-061110-106)
Organism: Danio rerio
Type: Gene Ontology causal activity model

Annotated activities:
- zdhhc15b acts causally upstream of or within dopaminergic neuron differentiation [mutant phenotype: PMID 26095893]
- zdhhc15b acts causally upstream of or within forebrain development [mutant phenotype: PMID 26095893]
- zdhhc15b acts causally upstream of or within protein palmitoleylation [direct assay: PMID 29326245]